# dTDP-4-oxo-2,6-dideoxy-D-allose <=> dTDP-4-deoxy-4-thio-alpha-D-digitoxose
KEGG reaction R11470

Equation
dTDP-4-oxo-2,6-dideoxy-D-allose <=> dTDP-4-deoxy-4-thio-alpha-D-digitoxose

Compounds
- dTDP-4-oxo-2,6-dideoxy-D-allose (C11928, C16H24N2O14P2)
- dTDP-4-deoxy-4-thio-alpha-D-digitoxose (C21349, C16H26N2O13P2S)

Substrate-product pairs
- dTDP-4-oxo-2,6-dideoxy-D-allose / dTDP-4-deoxy-4-thio-alpha-D-digitoxose (RC03447)

Pathways
- Polyketide sugar unit biosynthesis (map00523)
- Biosynthesis of secondary metabolites (map01110)

Orthologs
- C-S lyase (calS4, K21330)

Comment
- unclear reaction
- incomplete reaction
